EC 4.2.1.1: carbonic anhydrase (BRENDA) (part 14 of 30)
Reaction: H2CO3 = CO2 + H2O

Guezel, O.; Innocenti, A.; Scozzafava, A.; Salman, A.; Supuran, C.T. Carbonic anhydrase inhibitors. Aromatic/heterocyclic sulfonamides incorporating phenacetyl, pyridylacetyl and thienylacetyl tails act as potent inhibitors of human mitochondrial isoforms VA and VB (2009), Bioorg. Med. Chem., 17, 4894-4899.
Organisms: Homo sapiens
IC50: 0.0086 mM for 4-[2-(2-thienyl)acetamido]-3-chlorobenzenesulfonamide (carbonic anhydrase VB, in 10 mM HEPES (pH 7.4), 0.1 M Na2SO4 or NaClO4, at 25°C); 0.0087 mM for 4-[2-(2-thienyl)acetamido]-3-bromobenzenesulfonamide (carbonic anhydrase VB, in 10 mM HEPES (pH 7.4), 0.1 M Na2SO4 or NaClO4, at 25°C); 0.009 mM for 4-(2-pyridin-4-ylacetamido)benzenesulfonamide (carbonic anhydrase VB, in 10 mM HEPES (pH 7.4), 0.1 M Na2SO4 or NaClO4, at 25°C); 0.0091 mM for 4-[2-(2-thienyl)acetamidomethyl]benzenesulfonamide (carbonic anhydrase VA, in 10 mM HEPES (pH 7.4), 0.1 M Na2SO4 or NaClO4, at 25°C); 0.0093 mM for 4-(2-pyridin-4-ylacetamidoethyl)benzenesulfonamide (carbonic anhydrase VB, in 10 mM HEPES (pH 7.4), 0.1 M Na2SO4 or NaClO4, at 25°C); 0.01 mM for topiramate (carbonic anhydrase II, in 10 mM HEPES (pH 7.4), 0.1 M Na2SO4 or NaClO4, at 25°C); 0.0102 mM for 4-[2-(2-thienyl)acetamidoethyl]benzenesulfonamide (carbonic anhydrase VA, in 10 mM HEPES (pH 7.4), 0.1 M Na2SO4 or NaClO4, at 25°C); 0.012 mM for acetazolamide (carbonic anhydrase II, in 10 mM HEPES (pH 7.4), 0.1 M Na2SO4 or NaClO4, at 25°C); 0.02 mM for zonisamide (carbonic anhydrase VA, in 10 mM HEPES (pH 7.4), 0.1 M Na2SO4 or NaClO4, at 25°C); 0.03 mM for topiramate (carbonic anhydrase VB, in 10 mM HEPES (pH 7.4), 0.1 M Na2SO4 or NaClO4, at 25°C); 0.035 mM for zonisamide (carbonic anhydrase II, in 10 mM HEPES (pH 7.4), 0.1 M Na2SO4 or NaClO4, at 25°C); 0.05 mM for 4-[2-(2-thienyl)acetamido]benzenesulfonamide (carbonic anhydrase II, in 10 mM HEPES (pH 7.4), 0.1 M Na2SO4 or NaClO4, at 25°C); 0.05 mM for 4-[2-(2-thienyl)acetamido]-3-chlorobenzenesulfonamide (carbonic anhydrase II, in 10 mM HEPES (pH 7.4), 0.1 M Na2SO4 or NaClO4, at 25°C); 0.051 mM for 5-[2-(2-thienyl)acetamido]-1,3,4-thiadiazole-2-sulfonamide (carbonic anhydrase II, in 10 mM HEPES (pH 7.4), 0.1 M Na2SO4 or NaClO4, at 25°C); 0.051 mM for 5-(2-phenylacetamido)-1,3,4-thiadiazole-2-sulfonamide (carbonic anhydrase II, in 10 mM HEPES (pH 7.4), 0.1 M Na2SO4 or NaClO4, at 25°C); 0.052 mM for 4-[2-(2-thienyl)acetamido]-3-bromobenzenesulfonamide (carbonic anhydrase II, in 10 mM HEPES (pH 7.4), 0.1 M Na2SO4 or NaClO4, at 25°C); 0.052 mM for 4-[2-(2-thienyl)acetamidomethyl]benzenesulfonamide (carbonic anhydrase II, in 10 mM HEPES (pH 7.4), 0.1 M Na2SO4 or NaClO4, at 25°C); 0.053 mM for 4-[2-(2-thienyl)acetamidoethyl]benzenesulfonamide (carbonic anhydrase II, in 10 mM HEPES (pH 7.4), 0.1 M Na2SO4 or NaClO4, at 25°C); 0.054 mM for 4-(2-phenylacetamidomethyl)benzenesulfonamide (carbonic anhydrase II, in 10 mM HEPES (pH 7.4), 0.1 M Na2SO4 or NaClO4, at 25°C); 0.056 mM for zonisamide (carbonic anhydrase I, in 10 mM HEPES (pH 7.4), 0.1 M Na2SO4 or NaClO4, at 25°C); 0.058 mM for 4-(2-phenylacetamido)-3-chlorobenzenesulfonamide (carbonic anhydrase II, in 10 mM HEPES (pH 7.4), 0.1 M Na2SO4 or NaClO4, at 25°C); 0.06 mM for 4-[2-(2-thienyl)acetamidomethyl]benzenesulfonamide (carbonic anhydrase I, in 10 mM HEPES (pH 7.4), 0.1 M Na2SO4 or NaClO4, at 25°C); 0.06 mM for 4-(2-phenylacetamidoethyl)benzenesulfonamide (carbonic anhydrase I, in 10 mM HEPES (pH 7.4), 0.1 M Na2SO4 or NaClO4, at 25°C); 0.061 mM for 4-[2-(2-thienyl)acetamido]benzenesulfonamide (carbonic anhydrase I, in 10 mM HEPES (pH 7.4), 0.1 M Na2SO4 or NaClO4, at 25°C); 0.061 mM for 4-(2-phenylacetamido)-3-chlorobenzenesulfonamide (carbonic anhydrase I, in 10 mM HEPES (pH 7.4), 0.1 M Na2SO4 or NaClO4, at 25°C); 0.061 mM for 4-(2-phenylacetamido)-3-fluorobenzenesulfonamide (carbonic anhydrase II, in 10 mM HEPES (pH 7.4), 0.1 M Na2SO4 or NaClO4, at 25°C); 0.063 mM for 5-(2-phenylacetamido)-1,3,4-thiadiazole-2-sulfonamide (carbonic anhydrase I, in 10 mM HEPES (pH 7.4), 0.1 M Na2SO4 or NaClO4, at 25°C); 0.063 mM for acetazolamide (carbonic anhydrase VA, in 10 mM HEPES (pH 7.4), 0.1 M Na2SO4 or NaClO4, at 25°C); 0.063 mM for topiramate (carbonic anhydrase VA, in 10 mM HEPES (pH 7.4), 0.1 M Na2SO4 or NaClO4, at 25°C); 0.067 mM for 4-(2-phenylacetamido)-3-fluorobenzenesulfonamide (carbonic anhydrase I, in 10 mM HEPES (pH 7.4), 0.1 M Na2SO4 or NaClO4, at 25°C)
IC50: 0.067 mM for 4-(2-phenylacetamidoethyl)benzenesulfonamide (carbonic anhydrase II, in 10 mM HEPES (pH 7.4), 0.1 M Na2SO4 or NaClO4, at 25°C); 0.068 mM for 4-[2-(2-thienyl)acetamidoethyl]benzenesulfonamide (carbonic anhydrase I, in 10 mM HEPES (pH 7.4), 0.1 M Na2SO4 or NaClO4, at 25°C); 0.069 mM for 4-(2-pyridin-2-ylacetamido)benzenesulfonamide (carbonic anhydrase II, in 10 mM HEPES (pH 7.4), 0.1 M Na2SO4 or NaClO4, at 25°C); 0.071 mM for 4-(2-pyridin-4-ylacetamido)benzenesulfonamide (carbonic anhydrase I, in 10 mM HEPES (pH 7.4), 0.1 M Na2SO4 or NaClO4, at 25°C); 0.072 mM for 5-[2-(2-thienyl)acetamido]-1,3,4-thiadiazole-2-sulfonamide (carbonic anhydrase I, in 10 mM HEPES (pH 7.4), 0.1 M Na2SO4 or NaClO4, at 25°C); 0.073 mM for 4-(2-pyridin-4-ylacetamidoethyl)benzenesulfonamide (carbonic anhydrase I, in 10 mM HEPES (pH 7.4), 0.1 M Na2SO4 or NaClO4, at 25°C); 0.074 mM for 4-(2-pyridin-4-ylacetamido)benzenesulfonamide (carbonic anhydrase II, in 10 mM HEPES (pH 7.4), 0.1 M Na2SO4 or NaClO4, at 25°C); 0.075 mM for 4-(2-phenylacetamidomethyl)benzenesulfonamide (carbonic anhydrase I, in 10 mM HEPES (pH 7.4), 0.1 M Na2SO4 or NaClO4, at 25°C); 0.075 mM for 4-(2-pyridin-2-ylacetamido)benzenesulfonamide (carbonic anhydrase I, in 10 mM HEPES (pH 7.4), 0.1 M Na2SO4 or NaClO4, at 25°C); 0.077 mM for 4-[2-(2-thienyl)acetamido]-3-chlorobenzenesulfonamide (carbonic anhydrase I, in 10 mM HEPES (pH 7.4), 0.1 M Na2SO4 or NaClO4, at 25°C); 0.084 mM for 4-[2-(2-thienyl)acetamido]-3-bromobenzenesulfonamide (carbonic anhydrase I, in 10 mM HEPES (pH 7.4), 0.1 M Na2SO4 or NaClO4, at 25°C); 0.086 mM for 4-(2-phenylacetamidomethyl)benzenesulfonamide (carbonic anhydrase VA, in 10 mM HEPES (pH 7.4), 0.1 M Na2SO4 or NaClO4, at 25°C); 0.097 mM for 4-(2-pyridin-4-ylacetamidoethyl)benzenesulfonamide (carbonic anhydrase II, in 10 mM HEPES (pH 7.4), 0.1 M Na2SO4 or NaClO4, at 25°C); 0.107 mM for 4-(2-phenylacetamido)benzenesulfonamide (carbonic anhydrase II, in 10 mM HEPES (pH 7.4), 0.1 M Na2SO4 or NaClO4, at 25°C); 0.108 mM for 4-(2-phenylacetamido)benzenesulfonamide (carbonic anhydrase I, in 10 mM HEPES (pH 7.4), 0.1 M Na2SO4 or NaClO4, at 25°C); 0.161 mM for 4-[2-(2-thienyl)acetamido]-3-fluorobenzenesulfonamide (carbonic anhydrase I, in 10 mM HEPES (pH 7.4), 0.1 M Na2SO4 or NaClO4, at 25°C); 0.25 mM for acetazolamide (carbonic anhydrase I, in 10 mM HEPES (pH 7.4), 0.1 M Na2SO4 or NaClO4, at 25°C); 0.25 mM for topiramate (carbonic anhydrase I, in 10 mM HEPES (pH 7.4), 0.1 M Na2SO4 or NaClO4, at 25°C); 0.263 mM for 4-(2-phenylacetamido)-3-bromobenzenesulfonamide (carbonic anhydrase I, in 10 mM HEPES (pH 7.4), 0.1 M Na2SO4 or NaClO4, at 25°C); 0.39 mM for 4-[2-(2-thienyl)acetamido]-3-fluorobenzenesulfonamide (carbonic anhydrase II, in 10 mM HEPES (pH 7.4), 0.1 M Na2SO4 or NaClO4, at 25°C); 0.395 mM for 4-(2-phenylacetamido)-3-bromobenzenesulfonamide (carbonic anhydrase II, in 10 mM HEPES (pH 7.4), 0.1 M Na2SO4 or NaClO4, at 25°C); 6.033 mM for zonisamide (carbonic anhydrase VB, in 10 mM HEPES (pH 7.4), 0.1 M Na2SO4 or NaClO4, at 25°C)
Localisation: cytosol (isoforms CA I and CA II); mitochondrion (isoforms CA VA and CA VB)
Names used: CA I (isoform); CA II (isoform); CA VA (isoform); CA VB (isoform); carbonic anhydrase

Bertucci, A.; Innocenti, A.; Zoccola, D.; Scozzafava, A.; Tambutte, S.; Supuran, C.T. Carbonic anhydrase inhibitors. Inhibition studies of a coral secretory isoform by sulfonamides (2009), Bioorg. Med. Chem., 17, 5054-5058.
Organisms: Stylophora pistillata
Natural substrates and products: CO2 + H2O <=> H2CO3
Inhibitors (-): 2-aminobenzenesulfonamide; 2-hydrazinylbenzenesulfonamide; 3-(4-sulfamoylphenyl)propanoic acid; 4-(2-aminoethyl)benzenesulfonamide; 4-(2-hydroxyethyl)benzenesulfonamide; 4-(aminomethyl)benzenesulfonamide; 4-(hydroxymethyl)benzenesulfonamide; 4-amino-3-bromobenzenesulfonamide; 4-amino-3-chlorobenzenesulfonamide; 4-amino-3-fluorobenzenesulfonamide; 4-amino-3-iodobenzenesulfonamide; 4-amino-6-(trifluoromethyl)benzene-1,3-disulfonamide; 4-amino-6-chlorobenzene-1,3-disulfonamide; 4-amino-N-(4-sulfamoylbenzyl)benzenesulfonamide; 4-amino-N-[2-(4-sulfamoylphenyl)ethyl]benzenesulfonamide; 4-Aminobenzenesulfonamide; 4-methylbenzenesulfonamide; 4-sulfamoylbenzoic acid; 4-[(2-aminopyrimidin-4-yl)amino]benzenesulfonamide; 5-amino-1,3,4-thiadiazole-2-sulfonamide; 5-imino-4-methyl-4,5-dihydro-1,3,4-thiadiazole-2-sulfonamide; 5-[[(4-aminophenyl)sulfonyl]amino]-1,3,4-thiadiazole-2-sulfonamide; acetazolamide; benzolamide; brinzolamide; celecoxib; dichlorophenamide; dorzolamide; ethoxzolamide; indisulam; methazolamide; saccharin (effective STPCA inhibitor); sulpiride; sulthiame; topiramate; valdecoxib; zonisamide
Ki: 0.000016 mM for acetazolamide (in 10 mM HEPES (pH 7.4), 0.1 M Na2SO4 or NaClO4, at 25°C); 0.0000181 mM for dorzolamide (in 10 mM HEPES (pH 7.4), 0.1 M Na2SO4 or NaClO4, at 25°C); 0.0000197 mM for 4-amino-N-[2-(4-sulfamoylphenyl)ethyl]benzenesulfonamide (in 10 mM HEPES (pH 7.4), at 25°C); 0.0000204 mM for benzolamide (in 10 mM HEPES (pH 7.4), 0.1 M Na2SO4 or NaClO4, at 25°C); 0.0000212 mM for methazolamide (in 10 mM HEPES (pH 7.4), 0.1 M Na2SO4 or NaClO4, at 25°C); 0.0000254 mM for 4-[(2-aminopyrimidin-4-yl)amino]benzenesulfonamide (in 10 mM HEPES (pH 7.4), at 25°C); 0.0000276 mM for 5-[[(4-aminophenyl)sulfonyl]amino]-1,3,4-thiadiazole-2-sulfonamide (in 10 mM HEPES (pH 7.4), at 25°C); 0.0000287 mM for valdecoxib (in 10 mM HEPES (pH 7.4), 0.1 M Na2SO4 or NaClO4, at 25°C); 0.0000291 mM for topiramate (in 10 mM HEPES (pH 7.4), 0.1 M Na2SO4 or NaClO4, at 25°C); 0.0000298 mM for 4-amino-N-(4-sulfamoylbenzyl)benzenesulfonamide (in 10 mM HEPES (pH 7.4), at 25°C); 0.0000342 mM for celecoxib (in 10 mM HEPES (pH 7.4), 0.1 M Na2SO4 or NaClO4, at 25°C); 0.0000394 mM for ethoxzolamide (in 10 mM HEPES (pH 7.4), 0.1 M Na2SO4 or NaClO4, at 25°C); 0.0000403 mM for saccharin (in 10 mM HEPES (pH 7.4), 0.1 M Na2SO4 or NaClO4, at 25°C); 0.0000452 mM for sulthiame (in 10 mM HEPES (pH 7.4), 0.1 M Na2SO4 or NaClO4, at 25°C); 0.0000482 mM for brinzolamide (in 10 mM HEPES (pH 7.4), 0.1 M Na2SO4 or NaClO4, at 25°C); 0.0000751 mM for 4-amino-3-fluorobenzenesulfonamide (in 10 mM HEPES (pH 7.4), at 25°C); 0.0000825 mM for 4-(aminomethyl)benzenesulfonamide (in 10 mM HEPES (pH 7.4), at 25°C); 0.0000875 mM for 4-amino-3-chlorobenzenesulfonamide (in 10 mM HEPES (pH 7.4), at 25°C); 0.0000883 mM for 4-amino-3-iodobenzenesulfonamide (in 10 mM HEPES (pH 7.4), at 25°C); 0.0000919 mM for 5-imino-4-methyl-4,5-dihydro-1,3,4-thiadiazole-2-sulfonamide (in 10 mM HEPES (pH 7.4), at 25°C); 0.0000943 mM for 4-(2-aminoethyl)benzenesulfonamide (in 10 mM HEPES (pH 7.4), at 25°C); 0.000104 mM for 4-amino-3-bromobenzenesulfonamide (in 10 mM HEPES (pH 7.4), at 25°C); 0.000105 mM for 5-amino-1,3,4-thiadiazole-2-sulfonamide (in 10 mM HEPES (pH 7.4), at 25°C); 0.000163 mM for indisulam (in 10 mM HEPES (pH 7.4), 0.1 M Na2SO4 or NaClO4, at 25°C); 0.000256 mM for 3-(4-sulfamoylphenyl)propanoic acid (in 10 mM HEPES (pH 7.4), at 25°C); 0.000259 mM for zonisamide (in 10 mM HEPES (pH 7.4), 0.1 M Na2SO4 or NaClO4, at 25°C); 0.000295 mM for 4-amino-6-chlorobenzene-1,3-disulfonamide (in 10 mM HEPES (pH 7.4), at 25°C); 0.000364 mM for 4-Aminobenzenesulfonamide (in 10 mM HEPES (pH 7.4), at 25°C); 0.000367 mM for 4-amino-6-(trifluoromethyl)benzene-1,3-disulfonamide (in 10 mM HEPES (pH 7.4), at 25°C); 0.00043 mM for sulpiride (in 10 mM HEPES (pH 7.4), 0.1 M Na2SO4 or NaClO4, at 25°C); 0.000431 mM for dichlorophenamide (in 10 mM HEPES (pH 7.4), 0.1 M Na2SO4 or NaClO4, at 25°C); 0.000435 mM for 4-sulfamoylbenzoic acid (in 10 mM HEPES (pH 7.4), at 25°C); 0.000553 mM for 2-aminobenzenesulfonamide (in 10 mM HEPES (pH 7.4), at 25°C); 0.000614 mM for 4-methylbenzenesulfonamide (in 10 mM HEPES (pH 7.4), at 25°C); 0.000768 mM for 4-(hydroxymethyl)benzenesulfonamide (in 10 mM HEPES (pH 7.4), at 25°C); 0.00077 mM for 4-(2-hydroxyethyl)benzenesulfonamide (in 10 mM HEPES (pH 7.4), at 25°C); 0.00251 mM for 2-hydrazinylbenzenesulfonamide (in 10 mM HEPES (pH 7.4), at 25°C)
Names used: carbonic anhydrase; STPCA

Innocenti, A.; Hall, R.A.; Scozzafava, A.; Muehlschlegel, F.A.; Supuran, C.T. Carbonic anhydrase activators: activation of the beta-carbonic anhydrases from the pathogenic fungi Candida albicans and Cryptococcus neoformans with amines and amino acids (2010), Bioorg. Med. Chem., 18, 1034-1037.
Organisms: Candida albicans, Cryptococcus neoformans
Substrates and products: CO2 + H2O <=> H2CO3 [Candida albicans, Cryptococcus neoformans]
Activators (+): 1-(2-aminoethyl)-piperazine [Candida albicans, Cryptococcus neoformans]; 2-(2-aminoethyl)pyridine [Candida albicans, Cryptococcus neoformans]; 2-pyridyl-methylamine [Candida albicans, Cryptococcus neoformans]; 4-(2-aminoethyl)-morpholine [Candida albicans, Cryptococcus neoformans]; 4-amino-L-phenylalanine [Candida albicans, Cryptococcus neoformans]; D-Dopa [Cryptococcus neoformans]; D-Dopa (best activator of CaNce103) [Candida albicans]; D-His [Candida albicans, Cryptococcus neoformans]; D-Phe (micromolar affinity for Can2) [Cryptococcus neoformans]; D-Phe (micromolar affinity for CANce103) [Candida albicans]; D-Trp [Candida albicans, Cryptococcus neoformans]; dopamine [Candida albicans, Cryptococcus neoformans]; histamine [Candida albicans, Cryptococcus neoformans]; L-adrenaline [Candida albicans, Cryptococcus neoformans]; L-Dopa [Cryptococcus neoformans]; L-Dopa (best activator of CaNce103) [Candida albicans]; L-His [Candida albicans, Cryptococcus neoformans]; L-Phe [Candida albicans, Cryptococcus neoformans]; L-Trp [Candida albicans, Cryptococcus neoformans]; L-Trp (best Can2 activator) [Cryptococcus neoformans]; L-Tyr [Candida albicans, Cryptococcus neoformans]; serotonin [Candida albicans, Cryptococcus neoformans]
KM: 8.2 mM for CO2 (CaNce103, at 25°C, pH 8.3 in 20 mM Tris buffer and 20 mM NaClO4) [Candida albicans]; 9 mM for CO2 (Can2, at 25°C, pH 8.3 in 20 mM Tris buffer and 20 mM NaClO4) [Cryptococcus neoformans]
kcat: 390000 s-1 for CO2 (Can2, at 25°C, pH 8.3 in 20 mM Tris buffer and 20 mM NaClO4) [Cryptococcus neoformans]; 680000 s-1 for CO2 (Can2, at 25°C, pH 8.3 in 20 mM Tris buffer and 20 mM NaClO4, in the presence of 0.01 mM histamine) [Cryptococcus neoformans]; 800000 s-1 for CO2 (CaNce103, at 25°C, pH 8.3 in 20 mM Tris buffer and 20 mM NaClO4) [Candida albicans]; 2010000 s-1 for CO2 (CaNce103, at 25°C, pH 8.3 in 20 mM Tris buffer and 20 mM NaClO4, in the presence of 0.01 mM histamine) [Candida albicans]
Names used: Can2 [Cryptococcus neoformans]; CaNce103 [Candida albicans]; carbonic anhydrase [Candida albicans, Cryptococcus neoformans]

Davis, R.A.; Innocenti, A.; Poulsen, S.A.; Supuran, C.T. Carbonic anhydrase inhibitors. Identification of selective inhibitors of the human mitochondrial isozymes VA and VB over the cytosolic isozymes I and II from a natural product-based phenolic library (2010), Bioorg. Med. Chem., 18, 14-18.
Organisms: Homo sapiens
Natural substrates and products: CO2 + H2O <=> H2CO3
Inhibitors (-): (2E)-4-methoxy-4-oxobut-2-enoic acid; (2E)-but-2-enedioic acid; (2R)-3-(3-chloro-4-hydroxyphenyl)-2-[[(2E)-4-methoxy-4-oxobut-2-enoyl]amino]propanoic acid; (2S)-3-(3-chloro-4-hydroxyphenyl)-2-[[(2E)-4-methoxy-4-oxobut-2-enoyl]amino]propanoic acid; (3-chloro-4-hydroxyphenyl)acetic acid; (3-chlorophenyl)acetic acid; (4-hydroxyphenyl)acetic acid; (5Z)-2-amino-5-(3,4-dihydroxybenzylidene)-3,5-dihydro-4H-imidazol-4-one; (5Z)-2-amino-5-(4-hydroxy-3-methoxybenzylidene)-3,5-dihydro-4H-imidazol-4-one; 2-(3-chloro-4-hydroxyphenyl)-N-(2-methoxyethyl)acetamide; 2-(3-chloro-4-hydroxyphenyl)-N-(2-phenylethyl)acetamide; 2-(3-chloro-4-hydroxyphenyl)-N-[2-(3,4-dimethoxyphenyl)ethyl]acetamide; 2-(3-chloro-4-hydroxyphenyl)-N-[2-(3-methoxyphenyl)ethyl]acetamide; 2-(3-chloro-4-hydroxyphenyl)-N-[2-(4-sulfamoylphenyl)ethyl]acetamide; 2-(3-chloro-4-hydroxyphenyl)acetamide; 2-(4-hydroxyphenyl)acetamide; 4,4'-[(1R,2R,3S,4S)-3,4-dimethylcyclobutane-1,2-diyl]bis(2-methoxyphenol); 4,4'-[(1R,2S,3R,4S)-3,4-dimethylcyclobutane-1,2-diyl]bis(2-methoxyphenol); 4,4'-[(2R,3R)-2,3-dimethylbutane-1,4-diyl]bis(2-methoxyphenol); 4-(2-hydroxyethyl)phenol; 7-hydroxy-1-methoxy-3-methyl-9-oxo-9,9a-dihydro-4aH-xanthene-8-carboxylic acid; 7-hydroxy-3-(hydroxymethyl)-1-methoxy-9-oxo-9,9a-dihydro-4aH-xanthene-8-carboxylic acid; acetazolamide; methyl (3-chloro-4-hydroxyphenyl)acetate; N-benzyl-2-(3-chloro-4-hydroxyphenyl)acetamide; N-butyl-2-(3-chloro-4-hydroxyphenyl)acetamide; N-tert-butyl-2-(3-chloro-4-hydroxyphenyl)acetamide; phenol; sulfanilamide; topiramate; zonisamide
Ki: 0.000018 mM for 2-(3-chloro-4-hydroxyphenyl)-N-[2-(4-sulfamoylphenyl)ethyl]acetamide (isoform CA II); 0.000069 mM for 2-(3-chloro-4-hydroxyphenyl)-N-[2-(4-sulfamoylphenyl)ethyl]acetamide (isoform CA VB); 0.000069 mM for 4,4'-[(1R,2R,3S,4S)-3,4-dimethylcyclobutane-1,2-diyl]bis(2-methoxyphenol) (isoform CA VB); 0.00007 mM for (5Z)-2-amino-5-(4-hydroxy-3-methoxybenzylidene)-3,5-dihydro-4H-imidazol-4-one (isoform CA VB); 0.000071 mM for 4,4'-[(2R,3R)-2,3-dimethylbutane-1,4-diyl]bis(2-methoxyphenol) (isoform CA VB); 0.000076 mM for (5Z)-2-amino-5-(3,4-dihydroxybenzylidene)-3,5-dihydro-4H-imidazol-4-one (isoform CA VB); 0.000079 mM for 2-(3-chloro-4-hydroxyphenyl)-N-[2-(3,4-dimethoxyphenyl)ethyl]acetamide (isoform CA VB); 0.000079 mM for 4,4'-[(1R,2S,3R,4S)-3,4-dimethylcyclobutane-1,2-diyl]bis(2-methoxyphenol) (isoform CA VB); 0.000081 mM for 2-(4-hydroxyphenyl)acetamide (isoform CA VB); 0.000081 mM for N-butyl-2-(3-chloro-4-hydroxyphenyl)acetamide (isoform CA VB); 0.000084 mM for 2-(3-chloro-4-hydroxyphenyl)-N-(2-methoxyethyl)acetamide (isoform CA VB); 0.000085 mM for 4,4'-[(2R,3R)-2,3-dimethylbutane-1,4-diyl]bis(2-methoxyphenol) (isoform CA VA); 0.000085 mM for (3-chlorophenyl)acetic acid (isoform CA VB); 0.000085 mM for N-benzyl-2-(3-chloro-4-hydroxyphenyl)acetamide (isoform CA VB); 0.000087 mM for 2-(3-chloro-4-hydroxyphenyl)-N-[2-(3-methoxyphenyl)ethyl]acetamide (isoform CA VB); 0.000089 mM for N-tert-butyl-2-(3-chloro-4-hydroxyphenyl)acetamide (isoform CA VB); 0.00009 mM for (2E)-but-2-enedioic acid (isoform CA VB); 0.000091 mM for 4,4'-[(1R,2R,3S,4S)-3,4-dimethylcyclobutane-1,2-diyl]bis(2-methoxyphenol) (isoform CA VA); 0.000091 mM for 2-(3-chloro-4-hydroxyphenyl)-N-(2-phenylethyl)acetamide (isoform CA VB); 0.000092 mM for 2-(4-hydroxyphenyl)acetamide (isoform CA VA); 0.000093 mM for 2-(3-chloro-4-hydroxyphenyl)-N-[2-(4-sulfamoylphenyl)ethyl]acetamide (isoform CA VA); 0.000093 mM for 7-hydroxy-1-methoxy-3-methyl-9-oxo-9,9a-dihydro-4aH-xanthene-8-carboxylic acid (isoform CA VA); 0.000094 mM for 2-(3-chloro-4-hydroxyphenyl)-N-[2-(3,4-dimethoxyphenyl)ethyl]acetamide (isoform CA VA); 0.000094 mM for 7-hydroxy-3-(hydroxymethyl)-1-methoxy-9-oxo-9,9a-dihydro-4aH-xanthene-8-carboxylic acid (isoform CA VA); 0.000095 mM for (2R)-3-(3-chloro-4-hydroxyphenyl)-2-[[(2E)-4-methoxy-4-oxobut-2-enoyl]amino]propanoic acid (isoform CA VA); 0.000096 mM for (3-chlorophenyl)acetic acid (isoform CA VA); 0.000096 mM for N-benzyl-2-(3-chloro-4-hydroxyphenyl)acetamide (isoform CA VA); 0.000097 mM for (2E)-but-2-enedioic acid (isoform CA VA); 0.000098 mM for 4,4'-[(1R,2S,3R,4S)-3,4-dimethylcyclobutane-1,2-diyl]bis(2-methoxyphenol) (isoform CA VA); 0.000098 mM for (2E)-4-methoxy-4-oxobut-2-enoic acid (isoform CA VB); 0.000099 mM for (4-hydroxyphenyl)acetic acid (isoform CA VA); 0.000099 mM for (5Z)-2-amino-5-(4-hydroxy-3-methoxybenzylidene)-3,5-dihydro-4H-imidazol-4-one (isoform CA VA); 0.0001 mM for (3-chloro-4-hydroxyphenyl)acetic acid (isoform CA VA); 0.000101 mM for (5Z)-2-amino-5-(3,4-dihydroxybenzylidene)-3,5-dihydro-4H-imidazol-4-one (isoform CA VA); 0.000101 mM for 2-(3-chloro-4-hydroxyphenyl)-N-(2-phenylethyl)acetamide (isoform CA VA); 0.000101 mM for 4-(2-hydroxyethyl)phenol (isoform CA VA); 0.000102 mM for 2-(3-chloro-4-hydroxyphenyl)-N-(2-methoxyethyl)acetamide (isoform CA VA); 0.000102 mM for 7-hydroxy-3-(hydroxymethyl)-1-methoxy-9-oxo-9,9a-dihydro-4aH-xanthene-8-carboxylic acid (isoform CA VB); 0.000102 mM for (2S)-3-(3-chloro-4-hydroxyphenyl)-2-[[(2E)-4-methoxy-4-oxobut-2-enoyl]amino]propanoic acid (isoform CA VB); 0.000103 mM for (2E)-4-methoxy-4-oxobut-2-enoic acid (isoform CA VA); 0.000103 mM for 2-(3-chloro-4-hydroxyphenyl)-N-[2-(3-methoxyphenyl)ethyl]acetamide (isoform CA VA); 0.000103 mM for 7-hydroxy-1-methoxy-3-methyl-9-oxo-9,9a-dihydro-4aH-xanthene-8-carboxylic acid (isoform CA VB); 0.000105 mM for N-tert-butyl-2-(3-chloro-4-hydroxyphenyl)acetamide (isoform CA VA); 0.000105 mM for 4-(2-hydroxyethyl)phenol (isoform CA VB); 0.000106 mM for 2-(3-chloro-4-hydroxyphenyl)acetamide (isoform CA VB)
Ki: 0.000107 mM for (4-hydroxyphenyl)acetic acid (isoform CA VB); 0.000108 mM for N-butyl-2-(3-chloro-4-hydroxyphenyl)acetamide (isoform CA VA); 0.000108 mM for (2S)-3-(3-chloro-4-hydroxyphenyl)-2-[[(2E)-4-methoxy-4-oxobut-2-enoyl]amino]propanoic acid (isoform CA VA); 0.000109 mM for methyl (3-chloro-4-hydroxyphenyl)acetate (isoform CA VA); 0.00011 mM for 2-(3-chloro-4-hydroxyphenyl)acetamide (isoform CA VA); 0.000114 mM for (2R)-3-(3-chloro-4-hydroxyphenyl)-2-[[(2E)-4-methoxy-4-oxobut-2-enoyl]amino]propanoic acid (isoform CA VB); 0.000118 mM for (3-chloro-4-hydroxyphenyl)acetic acid (isoform CA VB); 0.000125 mM for methyl (3-chloro-4-hydroxyphenyl)acetate (isoform CA VB); 0.0007 mM for 2-(3-chloro-4-hydroxyphenyl)-N-[2-(4-sulfamoylphenyl)ethyl]acetamide (isoform CA I); 0.0075 mM for (2E)-4-methoxy-4-oxobut-2-enoic acid (isoform CA II); 0.008 mM for (2S)-3-(3-chloro-4-hydroxyphenyl)-2-[[(2E)-4-methoxy-4-oxobut-2-enoyl]amino]propanoic acid (isoform CA II); 0.0083 mM for (2R)-3-(3-chloro-4-hydroxyphenyl)-2-[[(2E)-4-methoxy-4-oxobut-2-enoyl]amino]propanoic acid (isoform CA II); 0.0084 mM for 7-hydroxy-1-methoxy-3-methyl-9-oxo-9,9a-dihydro-4aH-xanthene-8-carboxylic acid (isoform CA II); 0.0086 mM for (3-chloro-4-hydroxyphenyl)acetic acid (isoform CA II); 0.0087 mM for 4-(2-hydroxyethyl)phenol (isoform CA II); 0.0092 mM for 7-hydroxy-3-(hydroxymethyl)-1-methoxy-9-oxo-9,9a-dihydro-4aH-xanthene-8-carboxylic acid (isoform CA II); 0.0094 mM for N-butyl-2-(3-chloro-4-hydroxyphenyl)acetamide (isoform CA II); 0.0096 mM for 2-(3-chloro-4-hydroxyphenyl)-N-(2-phenylethyl)acetamide (isoform CA I); 0.0096 mM for (5Z)-2-amino-5-(4-hydroxy-3-methoxybenzylidene)-3,5-dihydro-4H-imidazol-4-one (isoform CA II); 0.0098 mM for 2-(3-chloro-4-hydroxyphenyl)-N-(2-phenylethyl)acetamide (isoform CA II); 0.0101 mM for (3-chlorophenyl)acetic acid (isoform CA II); 0.0104 mM for 2-(3-chloro-4-hydroxyphenyl)-N-(2-methoxyethyl)acetamide (isoform CA II); 0.0105 mM for (5Z)-2-amino-5-(4-hydroxy-3-methoxybenzylidene)-3,5-dihydro-4H-imidazol-4-one (isoform CA I); 0.0105 mM for N-benzyl-2-(3-chloro-4-hydroxyphenyl)acetamide (isoform CA I); 0.0105 mM for (2E)-but-2-enedioic acid (isoform CA II); 0.0107 mM for N-butyl-2-(3-chloro-4-hydroxyphenyl)acetamide (isoform CA I); 0.0107 mM for methyl (3-chloro-4-hydroxyphenyl)acetate (isoform CA II); 0.0108 mM for 2-(3-chloro-4-hydroxyphenyl)-N-[2-(3-methoxyphenyl)ethyl]acetamide (isoform CA II); 0.0108 mM for N-tert-butyl-2-(3-chloro-4-hydroxyphenyl)acetamide (isoform CA II); 0.0112 mM for 2-(3-chloro-4-hydroxyphenyl)-N-[2-(3-methoxyphenyl)ethyl]acetamide (isoform CA I); 0.0112 mM for 2-(4-hydroxyphenyl)acetamide (isoform CA II); 0.0114 mM for N-tert-butyl-2-(3-chloro-4-hydroxyphenyl)acetamide (isoform CA I); 0.0114 mM for N-benzyl-2-(3-chloro-4-hydroxyphenyl)acetamide (isoform CA II); 0.0115 mM for 2-(3-chloro-4-hydroxyphenyl)-N-[2-(3,4-dimethoxyphenyl)ethyl]acetamide (isoform CA II); 0.0117 mM for 4,4'-[(1R,2R,3S,4S)-3,4-dimethylcyclobutane-1,2-diyl]bis(2-methoxyphenol) (isoform CA II); 0.0119 mM for 2-(3-chloro-4-hydroxyphenyl)-N-[2-(3,4-dimethoxyphenyl)ethyl]acetamide (isoform CA I); 0.0121 mM for 4,4'-[(1R,2S,3R,4S)-3,4-dimethylcyclobutane-1,2-diyl]bis(2-methoxyphenol) (isoform CA II); 0.0131 mM for (5Z)-2-amino-5-(3,4-dihydroxybenzylidene)-3,5-dihydro-4H-imidazol-4-one (isoform CA II); 0.103 mM for (4-hydroxyphenyl)acetic acid (isoform CA II); 0.131 mM for 2-(3-chloro-4-hydroxyphenyl)acetamide (isoform CA II); 0.158 mM for 2-(3-chloro-4-hydroxyphenyl)-N-(2-methoxyethyl)acetamide (isoform CA I); 0.201 mM for 7-hydroxy-1-methoxy-3-methyl-9-oxo-9,9a-dihydro-4aH-xanthene-8-carboxylic acid (isoform CA I); 0.23 mM for 4,4'-[(2R,3R)-2,3-dimethylbutane-1,4-diyl]bis(2-methoxyphenol) (isoform CA II); 0.231 mM for (2S)-3-(3-chloro-4-hydroxyphenyl)-2-[[(2E)-4-methoxy-4-oxobut-2-enoyl]amino]propanoic acid (isoform CA I); 0.237 mM for 2-(3-chloro-4-hydroxyphenyl)acetamide (isoform CA I); 0.239 mM for (2R)-3-(3-chloro-4-hydroxyphenyl)-2-[[(2E)-4-methoxy-4-oxobut-2-enoyl]amino]propanoic acid (isoform CA I)
Ki: 0.244 mM for (3-chlorophenyl)acetic acid (isoform CA I); 0.265 mM for (3-chloro-4-hydroxyphenyl)acetic acid (isoform CA I); 0.284 mM for (2E)-4-methoxy-4-oxobut-2-enoic acid (isoform CA I); 0.307 mM for 4,4'-[(2R,3R)-2,3-dimethylbutane-1,4-diyl]bis(2-methoxyphenol) (isoform CA I); 0.309 mM for (4-hydroxyphenyl)acetic acid (isoform CA I); 0.309 mM for 2-(4-hydroxyphenyl)acetamide (isoform CA I); 0.354 mM for 4,4'-[(1R,2S,3R,4S)-3,4-dimethylcyclobutane-1,2-diyl]bis(2-methoxyphenol) (isoform CA I); 0.355 mM for (5Z)-2-amino-5-(3,4-dihydroxybenzylidene)-3,5-dihydro-4H-imidazol-4-one (isoform CA I); 0.368 mM for 4,4'-[(1R,2R,3S,4S)-3,4-dimethylcyclobutane-1,2-diyl]bis(2-methoxyphenol) (isoform CA I); 0.369 mM for methyl (3-chloro-4-hydroxyphenyl)acetate (isoform CA I); 0.374 mM for 7-hydroxy-3-(hydroxymethyl)-1-methoxy-9-oxo-9,9a-dihydro-4aH-xanthene-8-carboxylic acid (isoform CA I); 0.395 mM for (2E)-but-2-enedioic acid (isoform CA I); 0.43 mM for 4-(2-hydroxyethyl)phenol (isoform CA I)
Localisation: cytosol (isoforms CA I and CA II); mitochondrion (isoforms CA VA and CA VB)
Names used: CA I (cytosolic isoform); CA II (cytosolic isoform); CA VA (mitochondrial isoform); CA VB (mitochondrial isoform); carbonic anhydrase

Bertucci, A.; Zoccola, D.; Tambutte, S.; Vullo, D.; Supuran, C.T. Carbonic anhydrase activators. The first activation study of a coral secretory isoform with amino acids and amines (2010), Bioorg. Med. Chem., 18, 2300-2303.
Organisms: Stylophora pistillata
Substrates and products: CO2 + H2O <=> H2CO3
Activators (+): 1-(2-aminoethyl)-piperazine (activation constant of 0.0115 mM); 2-(2-aminoethyl)pyridine (activation constant of 0.107 mM); 2-pyridyl-methylamine (activation constant of 0.126 mM); 4-(2-aminoethyl)-morpholine (activation constant of 0.064 mM); 4-amino-L-phenylalanine (activation constant of 0.0101 mM); D-Dopa (activation constant of 0.089 mM); D-Dopa (best activator, with an activation constant of 0.00018 mM); D-His (activation constant of 0.026 mM); D-Phe (activation constant of 0.021 mM); D-Trp (activation constant of 0.019 mM); histamine (activation constant of 0.12 mM); L-adrenaline (activation constant of 0.047 mM); L-Dopa (activation constant of 0.015 mM); L-His (activation constant of 0.028 mM); L-Phe (activation constant of 0.034 mM); L-Trp (activation constant of 0.00321 mM); L-Tyr (activation constant of 0.031 mM); serotonin (activation constant of 0.056 mM)
kcat: 340000 s-1 for CO2 (in the absence of L-Trp and D-Trp, at 25°C and pH 7.5); 640000 s-1 for CO2 (in the presence of 0.01 mM D-Trp, at 25°C and pH 7.5); 920000 s-1 for CO2 (in the presence of 0.01 mM L-Trp, at 25°C and pH 7.5)
Names used: secretory carbonic anhydrase; STPCA

Innocenti, A.; Durdagi, S.; Doostdar, N.; Strom, T.A.; Barron, A.R.; Supuran, C.T. Nanoscale enzyme inhibitors: fullerenes inhibit carbonic anhydrase by occluding the active site entrance (2010), Bioorg. Med. Chem., 18, 2822-2828.
Organisms: Homo sapiens
Natural substrates and products: CO2 + H2O <=> H2CO3
Inhibitors (-): 2-hydroxycinnamic acid; coumarin; histamine; L-adrenaline
Names used: CA I (isoform); CA II (isoform); CA III (isoform); CA IV (isoform); CA IX (isoform); CA VA (isoform); CA VB (isoform); CA VI (isoform); CA VII (isoform); CA XII (isoform); CA XIII (isoform); CA XIV (isoform); carbonic anhydrase

Ramanan, R.; Kannan, K.; Vinayagamoorthy, N.; Ramkumar, K.; Sivanesan, S.; Chakrabarti, T. Purification and characterization of a novel plant-type carbonic anhydrase from Bacillus subtilis (2009), Biotechnol. Bioprocess Eng., 14, 32-37.
Organisms: Bacillus subtilis, Bacillus subtilis SA3
Substrates and products: 4-nitrophenyl acetate + H2O -> 4-nitrophenol + acetate [Bacillus subtilis, Bacillus subtilis SA3]; CO2 + H2O <=> H2CO3 [Bacillus subtilis, Bacillus subtilis SA3]
Metals and ions: Co2+ (305% activity at 1 mM) [Bacillus subtilis]; Cu2+ (165% activity at 1 mM) [Bacillus subtilis]; Fe3+ (281% activity at 1 mM) [Bacillus subtilis]; Mg2+ (107% activity at 1 mM) [Bacillus subtilis]; SO42- (126% activity at 1 mM) [Bacillus subtilis]; Zn2+ (473% activity at 1 mM) [Bacillus subtilis]
Inhibitors (-): acetazolamide (62% residual activity at 1 mM) [Bacillus subtilis]; Ca2+ (72% residual activity at 1 mM) [Bacillus subtilis]; Cl- (10% residual activity at 1 mM) [Bacillus subtilis]; EDTA (complete inhibition at 1 mM) [Bacillus subtilis]; HCO3- (7% residual activity at 1 mM) [Bacillus subtilis]; Hg2+ (complete inhibition at 1 mM) [Bacillus subtilis]; Mn2+ (73% residual activity at 1 mM) [Bacillus subtilis]; NO2- (41% residual activity at 1 mM) [Bacillus subtilis]; NO3- (36% residual activity at 1 mM) [Bacillus subtilis]; Pb2+ (33% residual activity at 1 mM) [Bacillus subtilis]; sulfanilamide [Bacillus subtilis]
Ki: 0.099 mM for sulfanilamide (in 0.1 M Tris-HCl buffer, pH 8.3, and 37°C) [Bacillus subtilis]; 0.22 mM for acetazolamide (in 0.1 M Tris-HCl buffer, pH 8.3, and 37°C) [Bacillus subtilis]
KM: 9.09 mM for 4-nitrophenyl acetate (in 0.1 M Tris-HCl buffer, pH 8.3, and 37°C) [Bacillus subtilis]
Specific activity: 1.62 µmol/min/mg (crude extract, using 4-nitrophenyl acetate as substrate, at pH 8.3 and 37°C) [Bacillus subtilis]; 737.8 µmol/min/mg (after 456.6fold purification, using 4-nitrophenyl acetate as substrate, at pH 8.3 and 37°C) [Bacillus subtilis]
Molecular weight: 37000 Da (SDS-PAGE) [Bacillus subtilis]
pH optimum: 8.3 [Bacillus subtilis]
Temperature optimum: 37 °C [Bacillus subtilis]
pI: 6.1 (isoelectric focusing) [Bacillus subtilis]
pH stability: 4-13 (activity is completely lost at a moderately acidic pH of 4.0 and a highly basic pH of 13.0) [Bacillus subtilis]
Thermal stability: 60 °C (the enzyme is not stable at temperatures of 60°C and above) [Bacillus subtilis]
Purification: Sephadex G-75 gel filtration, DEAE cellulose column chromatography, and Sepharose-4B-L tyrosine sulfanilamide column chromatography [Bacillus subtilis]
Names used: carbonate hydro-lyase [Bacillus subtilis]; carbonic anhydrase [Bacillus subtilis]

Liu, Z.; Bartlow, P.; Dilmore, R.M.; Soong, Y.; Pan, Z.; Koepsel, R.; Ataai, M. Production, purification, and characterization of a fusion protein of carbonic anhydrase from Neisseria gonorrhoeae and cellulose binding domain from Clostridium thermocellum (2009), Biotechnol. Prog., 25, 68-74.
Organisms: Neisseria gonorrhoeae
Substrates and products: CO2 + H2O <=> H2CO3
Metals and ions: Zn2+ (zinc-containing enzyme)
kcat/KM: 3133 mM-1 s-1 for CO2 (purified recombinant enzyme)
Molecular weight: 25000 Da (SDS-PAGE)
Cloning: expressed in Escherichia coli BL21(DE3) cells
Purification: Ni-NTA column chromatography
Names used: carbonic anhydrase

Teng, Y.B.; Jiang, Y.L.; He, Y.X.; He, W.W.; Lian, F.M.; Chen, Y.; Zhou, C.Z. Structural insights into the substrate tunnel of Saccharomyces cerevisiae carbonic anhydrase Nce103 (2009), BMC Struct. Biol., 9, 67.
Organisms: Saccharomyces cerevisiae
Protein: NCE103 (P53615)
Substrates and products: CO2 + H2O <=> H2CO3
Metals and ions: Zn2+ (a zinc ion is coordinated by the three highly conserved residues Cys57, His112 and Cys115)
Variants: the truncated Nce103 without the sequence coding for the N-terminal 13 residues Nce103DELTAN13 shows almost the same activity as the full length Nce103, whereas the activity of the truncated Nce103 without the sequence coding for the N-terminal 50 residues Nce103DELTAN50 is completely abolished
Subunits: homodimer (x-ray crystallography)
Crystal structure: Nce103 in complex with a substrate analog at 2.04 A resolution, hanging drop vapor diffusion method, using 20% (w/v) PEG4000, 0.1 M sodium citrate, pH 5.6, 0.1 M sodium acetate, 20% (v/v) ethylene glycol, at 16°C
Cloning: expressed in Escherichia coli Rosetta (DE3) cells
Purification: Ni2+ affinity column chromatography and Superdex 75 gel filtration
Names used: carbonic anhydrase; Nce103